A drug

Properties
  Formula: C21H27NO3. HCl
  Exact mass: 377.1758
  Mol weight: 377.90

Efficacy
  Antiarrhythmic, Sodium channel blocker

Targets
  SCN1A
  SCN2A
  SCN3A
  SCN4A
  SCN5A
  SCN8A
  SCN9A
  SCN10A
  SCN11A

Pathways of the targets
  Adrenergic signaling in cardiomyocytes (hsa04261)
  Dopaminergic synapse (hsa04728)

Metabolism
  Enzyme: CYP2D6, CYP3A4, CYP1A2

Class
  Cardiovascular agent
  DG01653  Antiarrhythmics
  DG01652  Class I antiarrhythmic agent
  DG01650  Class Ic antiarrhythmic agent
  Metabolizing enzyme substrate
  DG01892  CYP1A2 substrate
  DG01644  CYP2D6 substrate
  DG01633  CYP3A/CYP3A4 substrate
  DG02913  CYP3A4 substrate

This drug is Propafenone hydrochloride (JP19/USP).
KEGG drug D00640
Also called: Rythmol (TN)

Products
  PROPAFENONE HCL (Actavis Pharma), PROPAFENONE HYDROCHLORIDE (A-S Medication Solutions), PROPAFENONE HYDROCHLORIDE (ANI Pharmaceuticals), PROPAFENONE HYDROCHLORIDE (American Health Packaging), PROPAFENONE HYDROCHLORIDE (American Health Packaging), PROPAFENONE HYDROCHLORIDE (Aurobindo Pharma Limited), PROPAFENONE HYDROCHLORIDE (Aurobindo Pharma Limited), PROPAFENONE HYDROCHLORIDE (Bryant Ranch Prepack), PROPAFENONE HYDROCHLORIDE (Bryant Ranch Prepack), PROPAFENONE HYDROCHLORIDE (Bryant Ranch Prepack), PROPAFENONE HYDROCHLORIDE (Bryant Ranch Prepack), PROPAFENONE HYDROCHLORIDE (Bryant Ranch Prepack), PROPAFENONE HYDROCHLORIDE (Bryant Ranch Prepack), PROPAFENONE HYDROCHLORIDE (Bryant Ranch Prepack), PROPAFENONE HYDROCHLORIDE (Bryant Ranch Prepack), PROPAFENONE HYDROCHLORIDE (Bryant Ranch Prepack), PROPAFENONE HYDROCHLORIDE (Bryant Ranch Prepack), PROPAFENONE HYDROCHLORIDE (Bryant Ranch Prepack), PROPAFENONE HYDROCHLORIDE (Glenmark Pharmaceuticals), PROPAFENONE HYDROCHLORIDE (Golden State Medical Supply), PROPAFENONE HYDROCHLORIDE (Northstar Rx LLC), PROPAFENONE HYDROCHLORIDE (Rising Pharma Holdings), PROPAFENONE HYDROCHLORIDE (Strides Pharma Science Limited), PROPAFENONE HYDROCHLORIDE (Strides Pharma Science Limited), PROPAFENONE HYDROCHLORIDE (Strides Pharma Science Limited), PROPAFENONE HYDROCHLORIDE (Upsher-Smith Laboratories), PROPAFENONE HYDROCHLORIDE (Vitruvias Therapeutics), PROPAFENONE HYDROCHLORIDE (Zydus Lifesciences Limited), PROPAFENONE HYDROCHLORIDE (Zydus Pharmaceuticals (USA))

Classification
  Anatomical Therapeutic Chemical (ATC) classification > C CARDIOVASCULAR SYSTEM > C01 CARDIAC THERAPY > C01B ANTIARRHYTHMICS, CLASS I AND III > C01BC Antiarrhythmics, class Ic > C01BC03 Propafenone
  USP drug classification > Cardiovascular Agents > Antiarrhythmics > Vaughn Williams-Class I > Propafenone
  Therapeutic category of drugs in Japan > 2  Agents affecting individual organs > 21  Cardiovascular agents > 212  Antiarrhythmic agents > 2129  Others
  Drug groups > Cardiovascular agent > DG01653  Antiarrhythmics > DG01652  Class I antiarrhythmic agent > DG01650  Class Ic antiarrhythmic agent > DG00200  Propafenone
  Drug groups > Metabolizing enzyme substrate > DG01892  CYP1A2 substrate > DG00200  Propafenone
  Drug groups > Metabolizing enzyme substrate > DG01644  CYP2D6 substrate > DG00200  Propafenone
  Drug groups > Metabolizing enzyme substrate > DG01633  CYP3A/CYP3A4 substrate > DG02913  CYP3A4 substrate > DG00200  Propafenone
  Target-based classification of drugs > Ion channels > Voltage-gated ion channels > Sodium channels > SCN1A
  Target-based classification of drugs > Ion channels > Voltage-gated ion channels > Sodium channels > SCN2A
  Target-based classification of drugs > Ion channels > Voltage-gated ion channels > Sodium channels > SCN3A
  Target-based classification of drugs > Ion channels > Voltage-gated ion channels > Sodium channels > SCN4A
  Target-based classification of drugs > Ion channels > Voltage-gated ion channels > Sodium channels > SCN5A
  Target-based classification of drugs > Ion channels > Voltage-gated ion channels > Sodium channels > SCN8A
  Target-based classification of drugs > Ion channels > Voltage-gated ion channels > Sodium channels > SCN9A
  Target-based classification of drugs > Ion channels > Voltage-gated ion channels > Sodium channels > SCN10A
  Target-based classification of drugs > Ion channels > Voltage-gated ion channels > Sodium channels > SCN11A
  Drugs listed in the Japanese Pharmacopoeia > Chemicals
  Drug metabolizing enzymes and transporters [br08309.html] > Drug metabolizing enzymes
  Pharmacogenomic biomarkers [br08341.html] > Polymorphisms and mutations affecting drug response

Comment
  Therapeutic category: 2129
  ATC code: C01BC03
  Chemical structure group: DG00200
  Product (DG00200): D00640<JP/US>

Cross-references
  CAS: 34183-22-7
  PubChem: 7847706
  ChEBI: 8466
  LigandBox: D00640
  J-GLOBAL: J252.813D
